Glucose (part 7 of 16)
Mus musculus, Comparative Toxicogenomics Database, MeSH D005947

- sodium arsenite inhibits the reaction [Glucose results in increased secretion of INS1 protein] (PMID 29905828, 30562058)
- sodium arsenite inhibits the reaction [INS1 protein results in increased uptake of Glucose] (PMID 25979314)
- sodium arsenite promotes the reaction [INS1 protein results in decreased chemical synthesis of Glucose] (PMID 31170414)
- Sodium Selenite inhibits the reaction [SOD1 gene mutant form inhibits the reaction [Glucose results in increased secretion of INS1 protein]] (PMID 23795780)
- Streptozocin inhibits the reaction [Glucose results in increased secretion of INS1 protein] (PMID 35457000)
- Testosterone inhibits the reaction [INS1 protein results in increased transport of Glucose] (PMID 18615583)
- Tetrachlorodibenzodioxin inhibits the reaction [Glucose results in increased secretion of INS1 protein] (PMID 31776611)
- [Tetradecanoylphorbol Acetate co-treated with Glucose] results in increased secretion of INS1 protein (PMID 30761839)
- [Tolbutamide co-treated with FR900359] inhibits the reaction [Glucose results in increased secretion of INS1 protein] (PMID 37217659)
- Tolbutamide inhibits the reaction [arsenite inhibits the reaction [Glucose results in increased secretion of INS1 protein]] (PMID 31332465)
- Tolbutamide inhibits the reaction [dimethylarsinous acid inhibits the reaction [Glucose results in increased secretion of INS1 protein]] (PMID 31332465)
- Tolbutamide inhibits the reaction [methylarsonite inhibits the reaction [Glucose results in increased secretion of INS1 protein]] (PMID 31332465)
- Tolbutamide promotes the reaction [Glucose results in increased secretion of INS1 protein] (PMID 31332465)
- tributyltin promotes the reaction [Glucose results in increased secretion of INS1 protein] (PMID 28180948)
- TRPM2 protein affects the reaction [imeglimin promotes the reaction [Glucose results in increased secretion of INS1 protein]] (PMID 34523242)
- TUG-469 promotes the reaction [Glucose results in increased secretion of INS1 protein] (PMID 37217659)
- UGT1A6A protein affects the reaction [Glucose results in increased secretion of INS1 protein] (PMID 30562058)
- Vanadates promotes the reaction [INS1 protein results in increased uptake of Glucose] (PMID 16842748)
- Wortmannin inhibits the reaction [BLX 1002 promotes the reaction [Glucose results in increased secretion of INS1 protein]] (PMID 19052259)
- Wortmannin inhibits the reaction [INS1 protein results in increased uptake of Glucose] (PMID 25543134)
- Wortmannin inhibits the reaction [mono-(2-ethylhexyl)phthalate promotes the reaction [INS1 protein results in increased uptake of Glucose]] (PMID 25543134)
- YM-254890 inhibits the reaction [Glucose results in increased secretion of INS1 protein] (PMID 37217659)
- YM-254890 inhibits the reaction [Palmitic Acid promotes the reaction [Glucose results in increased secretion of INS1 protein]] (PMID 37217659)
- Zinc promotes the reaction [INS1 protein results in increased uptake of Glucose] (PMID 15516700)
- Estradiol promotes the reaction [Glucose results in increased secretion of INS2 protein] (PMID 18446233)
- lipopolysaccharide, Escherichia coli O111 B4 inhibits the reaction [Glucose results in increased expression of INS2 mRNA alternative form] (PMID 22558381)
- Palmitic Acid inhibits the reaction [Glucose results in increased expression of INS2 mRNA alternative form] (PMID 22558381)
- TLR4 affects the reaction [lipopolysaccharide, Escherichia coli O111 B4 inhibits the reaction [Glucose results in increased expression of INS2 mRNA alternative form]] (PMID 22558381)
- [imeglimin co-treated with Glucose] results in increased expression of INSL6 mRNA (PMID 34588186)
- [lard co-treated with Cholesterol, Dietary co-treated with Dietary Sucrose co-treated with Fructose co-treated with Glucose] results in increased expression of IP6K3 mRNA (PMID 37567420)
- fucoxanthin inhibits the reaction [Glucose results in decreased expression of IRAG1 mRNA] (PMID 33448797)
- [lard co-treated with Cholesterol, Dietary co-treated with Dietary Sucrose co-treated with Fructose co-treated with Glucose co-treated with Glyphosate] results in increased expression of IRF1 mRNA (PMID 37567420)
- Hirudins inhibits the reaction [Glucose results in increased expression of IRF2 mRNA] (PMID 34212273)
- fucoxanthin inhibits the reaction [Glucose results in increased expression of IRF7 mRNA] (PMID 33448797)
- [lard co-treated with Cholesterol, Dietary co-treated with Dietary Sucrose co-treated with Fructose co-treated with Glucose co-treated with Glyphosate] results in increased expression of IRF7 mRNA (PMID 37567420)
- [lard co-treated with Cholesterol, Dietary co-treated with Dietary Sucrose co-treated with Fructose co-treated with Glucose co-treated with Glyphosate] results in increased expression of IRGM1 mRNA (PMID 37567420)
- [lard co-treated with Cholesterol, Dietary co-treated with Dietary Sucrose co-treated with Fructose co-treated with Glucose co-treated with Glyphosate] results in increased expression of IRGM2 mRNA (PMID 37567420)
- IRS2 gene mutant form results in increased abundance of Glucose (PMID 20028942)
- [lard co-treated with Cholesterol, Dietary co-treated with Dietary Sucrose co-treated with Fructose co-treated with Glucose co-treated with 2,4-Dichlorophenoxyacetic Acid] results in decreased expression of ISLR2 mRNA (PMID 37567420)
- [lard co-treated with Cholesterol, Dietary co-treated with Dietary Sucrose co-treated with Fructose co-treated with Glucose co-treated with 2,4-Dichlorophenoxyacetic Acid] results in increased expression of ISM2 mRNA (PMID 37567420)
- [lard co-treated with Cholesterol, Dietary co-treated with Dietary Sucrose co-treated with Fructose co-treated with Glucose] results in decreased expression of ISM2 mRNA (PMID 37567420)
- notoginsenoside R1 inhibits the reaction [Glucose results in decreased expression of ITGA3 mRNA] (PMID 25503068)
- notoginsenoside R1 inhibits the reaction [Glucose results in decreased expression of ITGA3 protein] (PMID 25503068)
- notoginsenoside R1 inhibits the reaction [Glucose results in decreased expression of ITGB1 mRNA] (PMID 25503068)
- notoginsenoside R1 inhibits the reaction [Glucose results in decreased expression of ITGB1 protein] (PMID 25503068)
- [lard co-treated with Cholesterol, Dietary co-treated with Dietary Sucrose co-treated with Fructose co-treated with Glucose] results in decreased expression of ITIH2 mRNA (PMID 37567420)
- [lard co-treated with Cholesterol, Dietary co-treated with Dietary Sucrose co-treated with Fructose co-treated with Glucose] results in decreased expression of IZUMO1 mRNA (PMID 37567420)
- Dichloroacetic Acid inhibits the reaction [Glucose results in increased expression of JUN mRNA] (PMID 39922521)
- Oxamic Acid inhibits the reaction [Glucose results in increased expression of JUN mRNA] (PMID 39922521)
- fucoxanthin inhibits the reaction [Glucose results in increased expression of KAP mRNA] (PMID 33448797)
- [lard co-treated with Cholesterol, Dietary co-treated with Dietary Sucrose co-treated with Fructose co-treated with Glucose] results in decreased expression of KCNG1 mRNA (PMID 37567420)
- [lard co-treated with Cholesterol, Dietary co-treated with Dietary Sucrose co-treated with Fructose co-treated with Glucose co-treated with Herbicides] results in decreased expression of KCNG3 mRNA (PMID 37567420)
- [lard co-treated with Cholesterol, Dietary co-treated with Dietary Sucrose co-treated with Fructose co-treated with Glucose co-treated with Herbicides] results in increased expression of KCNH1 mRNA (PMID 37567420)
- [lard co-treated with Cholesterol, Dietary co-treated with Dietary Sucrose co-treated with Fructose co-treated with Glucose] results in decreased expression of KCNH1 mRNA (PMID 37567420)
- [lard co-treated with Cholesterol, Dietary co-treated with Dietary Sucrose co-treated with Fructose co-treated with Glucose] results in increased expression of KCNH6 mRNA (PMID 37567420)
- fucoxanthin inhibits the reaction [Glucose results in decreased expression of KCNIP2 mRNA] (PMID 33448797)
- fucoxanthin inhibits the reaction [Glucose results in increased methylation of KCNIP2 gene] (PMID 33448797)
- [lard co-treated with Cholesterol, Dietary co-treated with Dietary Sucrose co-treated with Fructose co-treated with Glucose co-treated with 2,4-Dichlorophenoxyacetic Acid] results in increased expression of KCNIP2 mRNA (PMID 37567420)
- [lard co-treated with Cholesterol, Dietary co-treated with Dietary Sucrose co-treated with Fructose co-treated with Glucose co-treated with 2,4-Dichlorophenoxyacetic Acid] results in decreased expression of KCNMA1 mRNA (PMID 37567420)
- [lard co-treated with Cholesterol, Dietary co-treated with Dietary Sucrose co-treated with Fructose co-treated with Glucose] results in decreased expression of KCNMB3 mRNA (PMID 37567420)
- [lard co-treated with Cholesterol, Dietary co-treated with Dietary Sucrose co-treated with Fructose co-treated with Glucose co-treated with Glyphosate] results in decreased expression of KCTD8 mRNA (PMID 37567420)
- [Oxygen deficiency co-treated with Glucose deficiency] results in increased expression of KDR protein (PMID 19228841)
- [NFE2L2 protein co-treated with KEAP1 protein] affects the abundance of Glucose (PMID 23017736)
- [lard co-treated with Cholesterol, Dietary co-treated with Dietary Sucrose co-treated with Fructose co-treated with Glucose co-treated with Herbicides] results in increased expression of KIF19B mRNA (PMID 37567420)
- [lard co-treated with Cholesterol, Dietary co-treated with Dietary Sucrose co-treated with Fructose co-treated with Glucose] results in decreased expression of KIF20B mRNA (PMID 37567420)
- [lard co-treated with Cholesterol, Dietary co-treated with Dietary Sucrose co-treated with Fructose co-treated with Glucose co-treated with Glyphosate] results in decreased expression of KIF27 mRNA (PMID 37567420)
- [lard co-treated with Cholesterol, Dietary co-treated with Dietary Sucrose co-treated with Fructose co-treated with Glucose co-treated with Glyphosate] results in increased expression of KIF4 mRNA (PMID 37567420)
- [lard co-treated with Cholesterol, Dietary co-treated with Dietary Sucrose co-treated with Fructose co-treated with Glucose co-treated with Glyphosate] results in increased expression of KLK1B4 mRNA (PMID 37567420)
- [lard co-treated with Cholesterol, Dietary co-treated with Dietary Sucrose co-treated with Fructose co-treated with Glucose] results in increased expression of KLRD1 mRNA (PMID 37567420)
- [lard co-treated with Cholesterol, Dietary co-treated with Dietary Sucrose co-treated with Fructose co-treated with Glucose co-treated with Glyphosate] results in increased expression of KLRG1 mRNA (PMID 37567420)
- [lard co-treated with Cholesterol, Dietary co-treated with Dietary Sucrose co-treated with Fructose co-treated with Glucose co-treated with Glyphosate] results in increased expression of KNL1 mRNA (PMID 37567420)
- [lard co-treated with Cholesterol, Dietary co-treated with Dietary Sucrose co-treated with Fructose co-treated with Glucose co-treated with Glyphosate] results in decreased expression of KRT17 mRNA (PMID 37567420)
- [lard co-treated with Cholesterol, Dietary co-treated with Dietary Sucrose co-treated with Fructose co-treated with Glucose] results in increased expression of KRT17 mRNA (PMID 37567420)
- [lard co-treated with Cholesterol, Dietary co-treated with Dietary Sucrose co-treated with Fructose co-treated with Glucose co-treated with 2,4-Dichlorophenoxyacetic Acid] results in decreased expression of KRT20 mRNA (PMID 37567420)
- [lard co-treated with Cholesterol, Dietary co-treated with Dietary Sucrose co-treated with Fructose co-treated with Glucose] results in increased expression of KRT20 mRNA (PMID 37567420)
- [lard co-treated with Cholesterol, Dietary co-treated with Dietary Sucrose co-treated with Fructose co-treated with Glucose] results in increased expression of KRT5 mRNA (PMID 37567420)
- [lard co-treated with Cholesterol, Dietary co-treated with Dietary Sucrose co-treated with Fructose co-treated with Glucose] results in increased expression of KYNU mRNA (PMID 37567420)
- TXNIP promotes the reaction [Glucose results in increased expression of LAMB1 mRNA] (PMID 17178593)
- TXNIP promotes the reaction [Glucose results in increased expression of LAMB2 mRNA] (PMID 17178593)
- TXNIP promotes the reaction [Glucose results in increased expression of LAMB3 mRNA] (PMID 17178593)
- TXNIP promotes the reaction [Glucose results in increased expression of LAMC1 mRNA] (PMID 17178593)
- [lard co-treated with Cholesterol, Dietary co-treated with Dietary Sucrose co-treated with Fructose co-treated with Glucose co-treated with 2,4-Dichlorophenoxyacetic Acid] results in increased expression of LAX1 mRNA (PMID 37567420)
- [lard co-treated with Cholesterol, Dietary co-treated with Dietary Sucrose co-treated with Fructose co-treated with Glucose co-treated with 2,4-Dichlorophenoxyacetic Acid] results in decreased expression of LCA5L mRNA (PMID 37567420)
- [lard co-treated with Cholesterol, Dietary co-treated with Dietary Sucrose co-treated with Fructose co-treated with Glucose] results in increased expression of LCN2 mRNA (PMID 37567420)
- [lard co-treated with Cholesterol, Dietary co-treated with Dietary Sucrose co-treated with Fructose co-treated with Glucose] results in increased expression of LEP mRNA (PMID 37567420)
- [LEP gene mutant form results in increased susceptibility to [Methionine co-treated with Choline]] which results in decreased abundance of Glucose (PMID 27712037)
- Hesperidin affects the reaction [LEPR protein affects the abundance of Glucose] (PMID 16427799)
- LEPR affects the abundance of Glucose (PMID 20567778)
- LEPR protein affects the abundance of Glucose (PMID 16427799)
- LEPR results in decreased susceptibility to Glucose (PMID 20567778)
- naringin affects the reaction [LEPR protein affects the abundance of Glucose] (PMID 16427799)
- [lard co-treated with Cholesterol, Dietary co-treated with Dietary Sucrose co-treated with Fructose co-treated with Glucose co-treated with Glyphosate] results in increased expression of LGALS3BP mRNA (PMID 37567420)
- [lard co-treated with Cholesterol, Dietary co-treated with Dietary Sucrose co-treated with Fructose co-treated with Glucose co-treated with 2,4-Dichlorophenoxyacetic Acid] results in decreased expression of LIN7B mRNA (PMID 37567420)
- [lard co-treated with Cholesterol, Dietary co-treated with Dietary Sucrose co-treated with Fructose co-treated with Glucose] results in decreased expression of LIPO2 mRNA (PMID 37567420)
- [lard co-treated with Cholesterol, Dietary co-treated with Dietary Sucrose co-treated with Fructose co-treated with Glucose co-treated with 2,4-Dichlorophenoxyacetic Acid] results in decreased expression of LLCFC1 mRNA (PMID 37567420)
- [lard co-treated with Cholesterol, Dietary co-treated with Dietary Sucrose co-treated with Fructose co-treated with Glucose] results in increased expression of LLCFC1 mRNA (PMID 37567420)
- [lard co-treated with Cholesterol, Dietary co-treated with Dietary Sucrose co-treated with Fructose co-treated with Glucose co-treated with Herbicides] results in decreased expression of LMOD3 mRNA (PMID 37567420)
- fucoxanthin inhibits the reaction [Glucose results in decreased expression of LPCAT1 mRNA] (PMID 33448797)
- [lard co-treated with Cholesterol, Dietary co-treated with Dietary Sucrose co-treated with Fructose co-treated with Glucose] results in decreased expression of LPL mRNA (PMID 37567420)
- [lard co-treated with Cholesterol, Dietary co-treated with Dietary Sucrose co-treated with Fructose co-treated with Glucose co-treated with 2,4-Dichlorophenoxyacetic Acid] results in decreased expression of LRCH4 mRNA (PMID 37567420)
- [lard co-treated with Cholesterol, Dietary co-treated with Dietary Sucrose co-treated with Fructose co-treated with Glucose] results in increased expression of LRRC26 mRNA (PMID 37567420)
- [lard co-treated with Cholesterol, Dietary co-treated with Dietary Sucrose co-treated with Fructose co-treated with Glucose] results in increased expression of LRRC3B mRNA (PMID 37567420)
- fucoxanthin inhibits the reaction [Glucose results in increased expression of LRRC61 mRNA] (PMID 33448797)
- [lard co-treated with Cholesterol, Dietary co-treated with Dietary Sucrose co-treated with Fructose co-treated with Glucose] results in increased expression of LRRN2 mRNA (PMID 37567420)
- [lard co-treated with Cholesterol, Dietary co-treated with Dietary Sucrose co-treated with Fructose co-treated with Glucose co-treated with 2,4-Dichlorophenoxyacetic Acid] results in decreased expression of LRRTM1 mRNA (PMID 37567420)
- [lard co-treated with Cholesterol, Dietary co-treated with Dietary Sucrose co-treated with Fructose co-treated with Glucose co-treated with Glyphosate] results in increased expression of LST1 mRNA (PMID 37567420)
- fucoxanthin inhibits the reaction [Glucose results in increased expression of LTC4S mRNA] (PMID 33448797)
- [lard co-treated with Cholesterol, Dietary co-treated with Dietary Sucrose co-treated with Fructose co-treated with Glucose] results in decreased expression of LY6F mRNA (PMID 37567420)
- fucoxanthin inhibits the reaction [Glucose results in increased expression of LY96 mRNA] (PMID 33448797)
- lipopolysaccharide, Escherichia coli O111 B4 inhibits the reaction [Glucose results in increased expression of MAFA mRNA] (PMID 22558381)
- Palmitic Acid inhibits the reaction [Glucose results in increased expression of MAFA mRNA] (PMID 22558381)
- TLR4 affects the reaction [lipopolysaccharide, Escherichia coli O111 B4 inhibits the reaction [Glucose results in increased expression of MAFA mRNA]] (PMID 22558381)
- fucoxanthin inhibits the reaction [Glucose results in decreased expression of MAK mRNA] (PMID 33448797)
- [lard co-treated with Cholesterol, Dietary co-treated with Dietary Sucrose co-treated with Fructose co-treated with Glucose] results in increased expression of MALL mRNA (PMID 37567420)
- fucoxanthin inhibits the reaction [Glucose results in decreased expression of MAMDC2 mRNA] (PMID 33448797)
- [lard co-treated with Cholesterol, Dietary co-treated with Dietary Sucrose co-treated with Fructose co-treated with Glucose co-treated with 2,4-Dichlorophenoxyacetic Acid] results in decreased expression of MAOB mRNA (PMID 37567420)
- [lard co-treated with Cholesterol, Dietary co-treated with Dietary Sucrose co-treated with Fructose co-treated with Glucose] results in increased expression of MAOB mRNA (PMID 37567420)
- Resveratrol inhibits the reaction [Glucose results in increased expression of MAP3K1 mRNA] (PMID 24659233)
- fucoxanthin inhibits the reaction [Glucose results in decreased expression of MAP3K13 mRNA] (PMID 33448797)
- Resveratrol inhibits the reaction [Glucose results in increased expression of MAP3K4 mRNA] (PMID 24659233)
- [Glucose promotes the reaction [TXNIP protein binds to TXN1 protein]] which results in increased activity of MAP3K5 protein (PMID 26660634)
- [[[[Glucose results in decreased expression of MIR17 mRNA] which results in increased expression of TXNIP mRNA] which results in increased expression of TXNIP protein] promotes the reaction [TXNIP protein binds to TXN1 protein]] which results in increased activity of MAP3K5 protein (PMID 26660634)
- Glucose results in increased phosphorylation of and results in increased activity of MAP3K5 protein (PMID 26660634)
- 2-(2-amino-3-methoxyphenyl)-4H-1-benzopyran-4-one inhibits the reaction [Glucose results in increased phosphorylation of and results in increased activity of MAPK1 protein] (PMID 18310510)
- 3-((6-(2-methoxyphenyl)pyrimidin-4-yl)amino)phenyl)methane sulfonamide inhibits the reaction [Glucose results in increased phosphorylation of MAPK1 protein] (PMID 33631230)
- Glucose promotes the reaction [lipopolysaccharide, Escherichia coli O111 B4 results in increased phosphorylation of MAPK1 protein] (PMID 29753610)
- Glucose results in increased phosphorylation of and results in increased activity of MAPK1 protein (PMID 18310510)
- [Oxygen deficiency co-treated with Glucose deficiency] results in increased phosphorylation of MAPK1 protein (PMID 19228841, 19303870, 24682241)
- Resveratrol inhibits the reaction [[Oxygen deficiency co-treated with Glucose deficiency] results in increased phosphorylation of MAPK1 protein] (PMID 24682241)
- Silymarin promotes the reaction [Glucose promotes the reaction [lipopolysaccharide, Escherichia coli O111 B4 results in increased phosphorylation of MAPK1 protein]] (PMID 29753610)
- SOD1 protein inhibits the reaction [[Oxygen deficiency co-treated with Glucose deficiency] results in increased phosphorylation of MAPK1 protein] (PMID 19228841)
- [Resveratrol co-treated with Glucose] results in decreased expression of MAPK14 mRNA (PMID 24659233)
- 2-(2-amino-3-methoxyphenyl)-4H-1-benzopyran-4-one inhibits the reaction [Glucose results in increased phosphorylation of and results in increased activity of MAPK3 protein] (PMID 18310510)
- 3-((6-(2-methoxyphenyl)pyrimidin-4-yl)amino)phenyl)methane sulfonamide inhibits the reaction [Glucose results in increased phosphorylation of MAPK3 protein] (PMID 33631230)
- Glucose promotes the reaction [lipopolysaccharide, Escherichia coli O111 B4 results in increased phosphorylation of MAPK3 protein] (PMID 29753610)
- Glucose results in increased phosphorylation of and results in increased activity of MAPK3 protein (PMID 18310510)
- [Oxygen deficiency co-treated with Glucose deficiency] results in increased phosphorylation of MAPK3 protein (PMID 19228841, 19303870, 24682241)
- Resveratrol inhibits the reaction [[Oxygen deficiency co-treated with Glucose deficiency] results in increased phosphorylation of MAPK3 protein] (PMID 24682241)
- Silymarin promotes the reaction [Glucose promotes the reaction [lipopolysaccharide, Escherichia coli O111 B4 results in increased phosphorylation of MAPK3 protein]] (PMID 29753610)
- SOD1 protein inhibits the reaction [[Oxygen deficiency co-treated with Glucose deficiency] results in increased phosphorylation of MAPK3 protein] (PMID 19228841)
- [amyloid beta-protein (1-42) binds to MAPT protein] which results in increased abundance of Glucose (PMID 39172838)
- PF-06840003 inhibits the reaction [[amyloid beta-protein (1-42) binds to MAPT protein] which results in increased abundance of Glucose] (PMID 39172838)
- [lard co-treated with Cholesterol, Dietary co-treated with Dietary Sucrose co-treated with Fructose co-treated with Glucose co-treated with Glyphosate] results in decreased expression of MATR3-PS2 mRNA (PMID 37567420)
- [lard co-treated with Cholesterol, Dietary co-treated with Dietary Sucrose co-treated with Fructose co-treated with Glucose] results in increased expression of MCUB mRNA (PMID 37567420)
- [imeglimin co-treated with Glucose] results in increased expression of ME2 mRNA (PMID 34588186)
- [lard co-treated with Cholesterol, Dietary co-treated with Dietary Sucrose co-treated with Fructose co-treated with Glucose] results in increased expression of MEIG1 mRNA (PMID 37567420)
- [lard co-treated with Cholesterol, Dietary co-treated with Dietary Sucrose co-treated with Fructose co-treated with Glucose] results in increased expression of MEIOB mRNA (PMID 37567420)
- [lard co-treated with Cholesterol, Dietary co-treated with Dietary Sucrose co-treated with Fructose co-treated with Glucose] results in increased expression of MESP2 mRNA (PMID 37567420)
- [lard co-treated with Cholesterol, Dietary co-treated with Dietary Sucrose co-treated with Fructose co-treated with Glucose co-treated with Glyphosate] results in increased expression of MFAP4 mRNA (PMID 37567420)
- [lard co-treated with Cholesterol, Dietary co-treated with Dietary Sucrose co-treated with Fructose co-treated with Glucose] results in increased expression of MFAP5 mRNA (PMID 37567420)
- [lard co-treated with Cholesterol, Dietary co-treated with Dietary Sucrose co-treated with Fructose co-treated with Glucose] results in decreased expression of MFSD2A mRNA (PMID 37567420)
- fucoxanthin inhibits the reaction [Glucose results in increased expression of MFSD3 mRNA] (PMID 33448797)
- [MGAM protein results in increased metabolism of maltodextrin] which results in increased abundance of Glucose (PMID 17585022)
- [MGAM protein results in increased metabolism of Maltose] which results in increased abundance of Glucose (PMID 17585022)
- [lard co-treated with Cholesterol, Dietary co-treated with Dietary Sucrose co-treated with Fructose co-treated with Glucose] results in decreased expression of MIAT mRNA (PMID 37567420)
- [lard co-treated with Cholesterol, Dietary co-treated with Dietary Sucrose co-treated with Fructose co-treated with Glucose co-treated with Glyphosate] results in decreased expression of MID1-PS1 mRNA (PMID 37567420)
- [lard co-treated with Cholesterol, Dietary co-treated with Dietary Sucrose co-treated with Fructose co-treated with Glucose] results in increased expression of MID1-PS1 mRNA (PMID 37567420)
- [lard co-treated with Cholesterol, Dietary co-treated with Dietary Sucrose co-treated with Fructose co-treated with Glucose] results in increased expression of MIR124-2HG mRNA (PMID 37567420)
- MIR144 mRNA inhibits the reaction [[Oxygen deficiency co-treated with Glucose deficiency] results in increased expression of NQO1 mRNA] (PMID 29457851)
- MIR144 mRNA inhibits the reaction [[Oxygen deficiency co-treated with Glucose deficiency] results in increased expression of SMARCA4 mRNA] (PMID 29457851)
- MIR144 mRNA inhibits the reaction [[Oxygen deficiency co-treated with Glucose deficiency] results in increased expression of SMARCA4 protein] (PMID 29457851)
- [MIR144 mRNA results in decreased expression of SMARCA4 protein] affects the susceptibility to [Oxygen deficiency co-treated with Glucose deficiency] (PMID 29457851)
- [Oxygen deficiency co-treated with Glucose deficiency] results in decreased expression of MIR144 mRNA (PMID 29457851)
- [Glucose results in decreased expression of MIR17 mRNA] which results in increased expression of TXNIP mRNA (PMID 26660634)
- [Glucose results in decreased expression of MIR17 mRNA] which results in increased stability of TXNIP protein (PMID 26660634)
- [Glucose deficiency co-treated with Oxygen deficiency] results in decreased expression of MIR186 mRNA (PMID 33759271)
- [lard co-treated with Cholesterol, Dietary co-treated with Dietary Sucrose co-treated with Fructose co-treated with Glucose co-treated with Glyphosate] results in increased expression of MIR1945 mRNA (PMID 37567420)
- MIR210 mRNA results in decreased susceptibility to [Oxygen deficiency co-treated with Glucose deficiency] (PMID 23108914)
- MIR27B mRNA affects the reaction [Glucose results in increased expression of TNF protein] (PMID 36243327)
- SNHG1 affects the reaction [MIR27B mRNA affects the reaction [Glucose results in increased expression of TNF protein]] (PMID 36243327)
- tempol inhibits the reaction [Glucose results in decreased expression of MIR322] (PMID 25516495)
- [lard co-treated with Cholesterol, Dietary co-treated with Dietary Sucrose co-treated with Fructose co-treated with Glucose] results in decreased expression of MIR6362 mRNA (PMID 37567420)
- [lard co-treated with Cholesterol, Dietary co-treated with Dietary Sucrose co-treated with Fructose co-treated with Glucose co-treated with 2,4-Dichlorophenoxyacetic Acid] results in decreased expression of MIR6407 mRNA (PMID 37567420)
- [lard co-treated with Cholesterol, Dietary co-treated with Dietary Sucrose co-treated with Fructose co-treated with Glucose co-treated with Herbicides] results in decreased expression of MIR7016 mRNA (PMID 37567420)
- [lard co-treated with Cholesterol, Dietary co-treated with Dietary Sucrose co-treated with Fructose co-treated with Glucose co-treated with 2,4-Dichlorophenoxyacetic Acid] results in decreased expression of MIR7085 mRNA (PMID 37567420)
- [lard co-treated with Cholesterol, Dietary co-treated with Dietary Sucrose co-treated with Fructose co-treated with Glucose co-treated with 2,4-Dichlorophenoxyacetic Acid] results in decreased expression of MIR7659 mRNA (PMID 37567420)
- [lard co-treated with Cholesterol, Dietary co-treated with Dietary Sucrose co-treated with Fructose co-treated with Glucose] results in decreased expression of MIR8120 mRNA (PMID 37567420)
- [lard co-treated with Cholesterol, Dietary co-treated with Dietary Sucrose co-treated with Fructose co-treated with Glucose] results in increased expression of MIR99A mRNA (PMID 37567420)
- alanosine inhibits the reaction [imeglimin promotes the reaction [Glucose results in increased expression of MKI67 protein]] (PMID 40638403)
- imeglimin promotes the reaction [Glucose results in increased expression of MKI67 protein] (PMID 40638403)
- [lard co-treated with Cholesterol, Dietary co-treated with Dietary Sucrose co-treated with Fructose co-treated with Glucose co-treated with Glyphosate] results in increased expression of MKI67 mRNA (PMID 37567420)
- Glucose promotes the reaction [MLX protein binds to TUG1 promoter] (PMID 32467232)
- Glucose promotes the reaction [MLXIP protein binds to TUG1 promoter] (PMID 32467232)
- [Glucose co-treated with S 4048] results in increased expression of MLXIPL mRNA (PMID 31974165)
- Glucose promotes the reaction [MLXIPL protein binds to TUG1 promoter] (PMID 32467232)
- [lard co-treated with Cholesterol, Dietary co-treated with Dietary Sucrose co-treated with Fructose co-treated with Glucose] results in increased expression of MMP12 mRNA (PMID 37567420)
